Target: DVL2
Organism: Homo sapiens
Identifier: O14641
Protein name: Segment polarity protein dishevelled homolog DVL-2

Regulation collected from pathway and interaction resources:
- CSNK2A1 (Casein kinase II subunit alpha) acts on DVL2 [ACSN, Wang; PMID 10671551, 10747897, 10837139, 11689703, 11972058, 16707567, 17374729, 20558317, 20976471, 21285348, 21506126]
- CSNK2B (Casein kinase II subunit beta) acts on DVL2 [ACSN, Wang; PMID 10671551, 10747897, 10837139, 11689703, 11972058, 16707567, 17374729, 20558317, 20976471, 21285348, 21506126]
- DVL2 (Segment polarity protein dishevelled homolog DVL-2) activates DVL2 [HINT, HPRD, InnateDB, IntAct, NetPath, SIGNOR; PMID 19252499, 25907794, 27692984, 36398662, 16189514, 27107012, 10329628, 12533515, 12958364, 17529994]
- AP2M1 (AP-2 complex subunit mu) activates DVL2 [ACSN, HPRD, SPIKE; PMID 18953287, 19910923, 20947020, 21397842, 16189514, 16713569, 17199046]
- CSNK1E (Casein kinase I isoform epsilon) activates DVL2 [HINT, HPRD, IntAct, PhosphoPoint, PhosphoSite, SIGNOR, SPIKE, iPTMnet; PMID 32707033, 16189514, 31515488, 22609948, 32888647, 10517632, 16713569]
- PRKCA (Protein kinase C alpha type) activates DVL2 [ACSN, CancerCellMap, HPRD, NetPath, PhosphoPoint, SPIKE, Wang; PMID 11313945, 11940581, 12958364, 15567848, 21386996]
- PRKCB (Protein kinase C beta type) activates DVL2 [ACSN, CancerCellMap, HPRD, NetPath, PhosphoPoint, SPIKE, Wang; PMID 11313945, 11940581, 12958364, 15567848, 21386996]
- PRKCG (Protein kinase C gamma type) activates DVL2 [ACSN, CancerCellMap, Cui2007, HPRD, NetPath, PhosphoPoint, SPIKE, Wang; PMID 11313945, 11940581, 12958364, 15567848, 21386996]
- CSNK1D (Casein kinase I isoform delta) activates DVL2 [ACSN, PhosphoSite, SIGNOR, iPTMnet; PMID 21316585, 29426949, 31579410, 22609948]
- ARRB1 (Beta-arrestin-1) activates DVL2 [Cui2007, HPRD, Lit-BM-17, NetPath, SPIKE, SignaLink3, Wang; PMID 11742073, 16713569, 23331499]
- DACT1 (Dapper homolog 1) inhibits DVL2 [BioGRID, IntAct, SIGNOR; PMID 25558878, 16446366, 21262972]
- FZD4 (Frizzled-4) activates DVL2 [CancerCellMap, Cui2007, HPRD, NetPath, SIGNOR, SPIKE, SignaLink3, Wang; PMID 12958364, 27096005, 23331499]
- PLK1 (Serine/threonine-protein kinase PLK1) activates DVL2 [HINT, IntAct, PhosphoSite, RLIMS-P, SIGNOR, iPTMnet; PMID 22609948, 32707033, 20823832]
- WWOX (WW domain-containing oxidoreductase) inhibits DVL2 [Lit-BM-17, SPIKE; PMID 24550385, 25678599, 19465938]
- ANKRD6 (Ankyrin repeat domain-containing protein 6) activates DVL2 [SIGNOR, SignaLink3; PMID 20006983, 23331499]
- DACT2 (Dapper homolog 2) activates DVL2 [SignaLink3; PMID 20006983, 23331499]
- RYK (Inactive tyrosine-protein kinase RYK) activates DVL2 [SIGNOR, SignaLink3; PMID 15454084, 23331499]
- BAMBI (BMP and activin membrane-bound inhibitor homolog) activates DVL2 [SIGNOR; PMID 2662247]
- CSNK2A1+CSNK2B complex activates DVL2 [SPIKE; PMID 10806215]
- FZD1 (Frizzled-1) activates DVL2 [SIGNOR, Wang; PMID 23151663]
- FZD2 (Frizzled-2) activates DVL2 [Cui2007, SIGNOR, Wang; PMID 23151663]
- FZD5 (Frizzled-5) activates DVL2 [SIGNOR, Wang; PMID 23151663]
- FZD6 (Frizzled-6) activates DVL2 [ELM, Wang; PMID 24500924]
- GABARAP (Gamma-aminobutyric acid receptor-associated protein) inhibits DVL2 [ARN; PMID 20639871]
- LRP1B (Low-density lipoprotein receptor-related protein 1B) inhibits DVL2 [SIGNOR; PMID 28408316]
- NHLRC1 (E3 ubiquitin-protein ligase NHLRC1) inhibits DVL2 [ELM, Lit-BM-17, SIGNOR; PMID 22223637]
- PTEN (Phosphatidylinositol 3,4,5-trisphosphate 3-phosphatase and dual-specificity protein phosphatase PTEN) inhibits DVL2 [REACH, SIGNOR, Sparser; PMID 26399523]
- RIPK4 (Receptor-interacting serine/threonine-protein kinase 4) activates DVL2 [IntAct, REACH, SIGNOR; PMID 23371553]
- RNF185 (E3 ubiquitin-protein ligase RNF185) inhibits DVL2 [SIGNOR; PMID 24727453]
- SDC4 (Syndecan-4) activates DVL2 [SIGNOR; PMID 23151663]
- SRC (Proto-oncogene tyrosine-protein kinase Src) acts on DVL2 [PhosphoSite, iPTMnet; PMID 19920076]
- TM4SF1 (Transmembrane 4 L6 family member 1) activates DVL2 [SIGNOR; PMID 33015133]
- Signalling regulators without a cited paper, each inhibits DVL2: CSNK1G1, NKD1, NKD2, SENP2 [Wang]
- Signalling regulators without a cited paper, each acts on DVL2: CSNK2A2 [PhosphoPoint, Wang]
- Signalling regulators without a cited paper, each activates DVL2: FZD10, FZD3, FZD7, FZD8, FZD9, GNAO1, GNAQ, ROR2 [Wang]; SH3GL2, SUFU [Cui2007, Wang]
- hsa-miR-221 targets the mRNA of DVL2 [miRTarBase; PMID 21487968]
- hsa-miR-324-3p targets the mRNA of DVL2 [miRTarBase; PMID 19478946]
- Small molecules without a cited paper, each acts on DVL2: 10184653, 123631, 176870 [CancerDrugsDB]
- Phosphorylation at Tyr18 by SRC [PhosphoSite]
- Phosphorylation at Tyr27 by SRC [PhosphoSite]
- Dephosphorylation at Ser143 by PTEN [SIGNOR; PMID 26399523]
- Phosphorylation at Ser143 by CSNK1D [PhosphoSite, SIGNOR; PMID 22609948]; CSNK1E [PhosphoSite, SIGNOR; PMID 22609948]
- Phosphorylation at Thr206 by PLK1 [PhosphoSite, RLIMS-P, SIGNOR; PMID 20823832]
- Phosphorylation at Thr224 by CSNK1D [PhosphoSite, SIGNOR; PMID 22609948]; CSNK1E [PhosphoSite, SIGNOR; PMID 22609948]
- Phosphorylation at Tyr275 by SRC [PhosphoSite]
- Phosphorylation at Tyr295 by SRC [PhosphoSite]
- Phosphorylation at Ser298 by RIPK4 [REACH, SIGNOR; PMID 23371553]
- Phosphorylation at Tyr463 by SRC [PhosphoSite]
- Phosphorylation at Ser480 by RIPK4 [REACH, SIGNOR; PMID 23371553]
- Binding partners, no direction known: AKT1 [SPIKE, Wang; PMID 12533515]; AP1M1 [HPRD, SPIKE; PMID 16189514, 16713569]; APC [HINT, Wang; PMID 20224554, 26496610]; ARR3 [HPRD, SPIKE; PMID 16189514, 16713569]; ATN1 [HPRD, SPIKE; PMID 16713569]; BAG3 [HPRD, SPIKE; PMID 16189514, 16713569]; BAHD1 [HPRD, SPIKE; PMID 16189514, 16713569]; CAMK2A [Cui2007, Wang]; CCDC33 [HPRD, SPIKE; PMID 16189514, 17145710]; CPSF7 [HPRD, SPIKE; PMID 16189514, 16713569]; DAAM1 [Cui2007, HPRD, SPIKE, Wang; PMID 11779461]; DDI1 [HPRD, SPIKE; PMID 16189514, 17145710]; DIXDC1 [NetPath, SPIKE, Wang; PMID 15262978]; DPPA2 [HPRD, SPIKE; PMID 16189514, 16713569]; DVL1 [HINT, IntAct; PMID 20224554, 33961781]; DYNLT1 [HPRD, MPPI, SPIKE; PMID 10644691, 16713569]; ELOA2 [HPRD, SPIKE; PMID 16189514, 16713569]; JUN [SPIKE; PMID 18347071]; KLHL12 [ELM, IntAct; PMID 22826439, 32574548, 35509083, 27107012]; MCRS1 [HPRD, SPIKE; PMID 16189514, 16713569]; OTULIN [HPRD, SPIKE; PMID 16189514, 17145710]; PCBD1 [HPRD, SPIKE; PMID 16189514, 16713569]; POLI [HPRD, SPIKE; PMID 16189514, 16713569]; PPM1A [HPRD, MPPI, SPIKE; PMID 10644691, 16713569]; PRPF3 [HPRD, SPIKE; PMID 16189514, 16713569]; RBPMS [HPRD, SPIKE; PMID 16189514, 16713569]; RHOA [HPRD, NetPath, SPIKE, Wang; PMID 12533515]; RHOXF2 [HPRD, SPIKE; PMID 16189514]; RNPS1 [HPRD, SPIKE; PMID 16189514, 16713569]; RUNX2 [CancerCellMap, Cui2007, HPRD, Wang; PMID 15262978]
- Binding partners, no direction known: SNF8 [HPRD, SPIKE; PMID 16189514, 17145710]; SNIP1 [HPRD, SPIKE; PMID 16189514, 17145710]; SORBS3 [HPRD, SPIKE; PMID 16189514, 17145710]; THAP1 [HPRD, SPIKE; PMID 16189514, 16713569]; TIFA [HPRD, IntAct, SPIKE; PMID 16189514, 27107012]; TP53 [HPRD, IntAct, SPIKE; PMID 16189514, 16713569, 27107012, 31515488]; TRAF2 [HPRD, SPIKE; PMID 16189514, 16713569]; U2AF2 [HPRD, SPIKE; PMID 16189514, 16713569]; USP5 [HPRD, SPIKE; PMID 16189514, 16713569]; VANGL1 [HINT, HPRD, SPIKE, Wang; PMID 15456783, 33961781]; VANGL2 [SPIKE, Wang; PMID 15456783]; WASL [Cui2007, Wang]; WNT7A [Cui2007, Wang]; ZNF165 [HPRD, InnateDB, IntAct, SPIKE; PMID 16189514, 31515488, 16713569]; ZNF250 [HPRD, SPIKE; PMID 16189514, 16713569]; ZNF263 [HPRD, SPIKE; PMID 16189514, 16713569]

Intercellular roles and location: intracellular, plasma membrane
NetPath pathways: Wnt
SignaLink pathways: WNT